Ortholog: CRP/FNR family transcriptional regulator, cyclic AMP receptor protein
KEGG ortholog K10914
Symbol: crp

[Pathways]
- Two-component system (map02020)
- Quorum sensing (map02024)
- Biofilm formation - Pseudomonas aeruginosa (map02025)
- Biofilm formation - Escherichia coli (map02026)
- Biofilm formation - Vibrio cholerae (map05111)

[Functional classification]
- KEGG Orthology (KO) > Brite Hierarchies > Protein families: genetic information processing > Transcription factors
- Transcription factors > Prokaryotic type > Helix-turn-helix > CRP/FNR family

[Genes in model organisms]
- Escherichia coli K-12 MG1655: crp
- Mycobacterium tuberculosis H37Rv: crp
- Pseudomonas aeruginosa PAO1: PA0275, vfr
- Synechocystis sp. PCC 6803: sll1371, sll1924

[Cross-references]
- COG: COG0664

[References]
- Tao F et al. The cyclic nucleotide monophosphate domain of Xanthomonas campestris global regulator Clp defines a new class of cyclic di-GMP effectors. J Bacteriol 192:1020-9 (2010) PMID:20008070 [Xanthomonas]
- Bai G et al. Characterization of Mycobacterium tuberculosis Rv3676 (CRPMt), a cyclic AMP receptor protein-like DNA binding protein. J Bacteriol 187:7795-804 (2005) doi:10.1128/JB.187.22.7795-7804.2005
